Curated chemical-gene interactions, Comparative Toxicogenomics Database
Organism: Macaca fascicularis

The compound results in increased expression of protein:
- ALB, B2M, CLU, LCN2 (PMID 28904298)
- CALB1, HAVCR1 (PMID 29051111)

The compound results in decreased expression of protein:
- UMOD (PMID 29051111)

Compound: Cisplatin (MeSH D002945)
